Glycyrrhetinic Acid
Homo sapiens, Comparative Toxicogenomics Database, MeSH D006034

Glycyrrhetinic Acid results in decreased activity of protein:
- AKR1C1, AKR1C2, AKR1C3, AKR1C4 (PMID 12604236)
- REN (PMID 20460744)

Glycyrrhetinic Acid results in increased activity of protein:
- ABCC1 (PMID 18204840)

Glycyrrhetinic Acid results in decreased expression of protein:
- HRAS (PMID 19958823)

Interactions in context:
- [Glycyrrhetinic Acid affects the activity of ABCB1 protein] which affects the susceptibility to Vinblastine (PMID 18204840)
- [Glycyrrhetinic Acid affects the activity of ABCB1 protein] which results in increased abundance of Daunorubicin (PMID 18204840)
- Glycyrrhetinic Acid inhibits the reaction [ABCB1 protein results in increased uptake of Digoxin] (PMID 16904803)
- Glycyrrhetinic Acid inhibits the reaction [Verapamil results in increased activity of ABCB1 protein] (PMID 18204840)
- [Glycyrrhetinic Acid affects the activity of ABCC1 protein] which affects the susceptibility to Doxorubicin (PMID 18204840)
- [Glycyrrhetinic Acid affects the activity of ABCC1 protein] which results in increased abundance of fluorexon (PMID 18204840)
- Glycyrrhetinic Acid inhibits the reaction [ABCG2 protein results in increased transport of estradiol-17 beta-glucuronide] (PMID 18436619)
- ALB protein binds to and affects the transport of Glycyrrhetinic Acid (PMID 8831264)
- Glycyrrhetinic Acid promotes the reaction [Hydrocortisone inhibits the reaction [IL1B protein results in increased secretion of CSF2 protein]] (PMID 10460758)
- Glycyrrhetinic Acid inhibits the reaction [tributyltin results in increased activity of HSD11B2 protein] (PMID 31927052)
- Glycyrrhetinic Acid inhibits the reaction [triphenyltin chloride results in increased activity of HSD11B2 protein] (PMID 31927052)
- [Glycyrrhetinic Acid co-treated with NADP] binds to HSD3B1 protein (PMID 25526675)

Effects on cell and tissue processes:
- Glycyrrhetinic Acid results in increased apoptotic process, in Lung, Epithelial Cells, Cell Line, Tumor (PMID 21888390)
- Glycyrrhetinic Acid results in decreased cell population proliferation, in Astrocytes, Cell Line, Tumor (PMID 21888390)
- Glycyrrhetinic Acid results in decreased cell population proliferation, in Brain, Cell Line, Tumor (PMID 21888390)
- Glycyrrhetinic Acid results in decreased cell population proliferation, in Lung, Epithelial Cells, Cell Line, Tumor (PMID 21888390)
- Glycyrrhetinic Acid results in decreased cell population proliferation, in MCF-7 Cells (PMID 21888390)
- Glycyrrhetinic Acid results in decreased cell population proliferation, in Prostate, Cell Line, Tumor (PMID 21888390)
- Glycyrrhetinic Acid results in decreased cell population proliferation, in Skin, Cell Line, Tumor (PMID 21888390)
- Glycyrrhetinic Acid results in increased negative regulation of mitotic cell cycle, in Astrocytes, Cell Line, Tumor (PMID 21888390)
- Glycyrrhetinic Acid results in increased negative regulation of mitotic cell cycle, in Lung, Epithelial Cells, Cell Line, Tumor (PMID 21888390)
- Glycyrrhetinic Acid results in decreased transepithelial transport, in Caco-2 Cells (PMID 16904803)
- [Glycyrrhetinic Acid results in decreased transepithelial transport] which results in decreased transport of Digoxin, in Caco-2 Cells (PMID 16904803)
